MNXR182755: TrnRxn_cpd30725

Reaction: Sodium fumarate dibasic [side 1] = Sodium fumarate dibasic [side 2]
Mass and charge balanced. Transport between compartments.

The same reaction in each source database:
- ModelSEED rxn39148 (TrnRxn_cpd30725): Sodium fumarate dibasic [inside] = Sodium fumarate dibasic [outside]
